3-hydroxyacetanilide
Mus musculus, Comparative Toxicogenomics Database, MeSH C026137

3-hydroxyacetanilide results in decreased expression of mRNA:
- Acta2, Adm, Akap12, Akr1d1, Anp32a, Anxa1, Apc, Asns, Atf3, Baat, Bbox1, Bcat1, Camp, Cbr3, Ccl7, Cd14, Cdc6, Chia1, Chil3, Cldn3, Cnmd, Ctsj, Cxcl10, Cyp2g1, Cyp3a16, Cyp4a10, Cyp4a12a, Cyp7a1, Cyp7b1, Cyp8b1, Dbp, Ddit3, Dnajb1, Hbegf, Dusp1, Dusp14, Dusp4, Dusp6, Epha2, Ern1, F13a1, Fgf4, Fgfr3, Fmo3, Fosl1, Foxo3, G0s2, Gadd45a, Gdf15, Gmnn, Gys2, Hal, HSP68, Hspb1, Hsph1, Ifrd1, Igfbp5, Inhbe, Itpka, Jun, Lrp4, Mapk6, Mcl1, Mmp12, Mmp8, Mov10, Mpo, Myo18b, Nat2, Neurod4, Nkx2-5, Oat, Pde6c, Per3, Pfkfb1, Pfkfb3, Pglyrp1, Plpp3, Ppp1r14a, Prlr, Psmb10, Rbl2, Retnla, Rgs12, Rhbg, S100a6, S100a8, Selenom, Shpk, Slc1a2, Slc25a13, Slc2a2, Slc2a3, Slco1a4, Socs2, Sprr1a, Sprr1b, Tbx21, Ubqln1, Usp2, Zfand2a (PMID 18544908)

3-hydroxyacetanilide results in increased expression of mRNA:
- Actg1, Apoa4, Bag3, Btg2, Btg3, Cln8, Cxcl2, Cyp4a14, Dusp8, Gsta1, Gsta2, Map3k14, Ppp1r15a, Tnfrsf12a, Vcam1 (PMID 18544908)

3-hydroxyacetanilide results in increased phosphorylation of protein:
- Mapk1, Mapk3 (PMID 20363829)

3-hydroxyacetanilide results in increased secretion of protein:
- Sod1 (PMID 24038040)
